Chorismate biosynthesis in Methylobacterium nodulans (strain LMG 21967 / CNCM I-2342 / ORS 2060)

Class: Metabolic intermediate biosynthesis

Sub-pathway: chorismate from D-erythrose 4-phosphate and phosphoenolpyruvate
Step 7 of 7: Chorismate synthase, gene aroC (Mnod_1873), UniProt B8IS51, EC 4.2.3.5
  5-O-(1-carboxyvinyl)-3-phosphoshikimate = chorismate + phosphate [RHEA:21020]
  Cofactors: FMNH2
  Function: Catalyzes the anti-1,4-elimination of the C-3 phosphate and the C-6 proR hydrogen from 5-enolpyruvylshikimate-3-phosphate (EPSP) to yield chorismate, which is the branch point compound that serves as the starting substrate for the three terminal pathways of aromatic amino acid biosynthesis. This reaction introduces a second double bond into the aromatic ring system.
  Evidence for the pathway: by sequence model
